pexacerfont
organism not stated, Comparative Toxicogenomics Database, MeSH C542342

Interactions in context:
- pexacerfont binds to and results in decreased activity of CRHR1 protein (PMID 19342506, 20455246, 22381334)
